Possible Homo sapiens genes, matched automatically to the figure's text: AR, G6PD, MT-ATP8

Caption: Diagram of the underlying glucometabolic mechanisms on pyruvate protection against diabetic nephropathy. Oral pyruvate enters cytosol via the mitochondrial pyruvate carrier in diabetic db/db mice. Pyruvate reductive reaction with LDH reaction couples the NADH oxidation to NAD+ with increase of NAD+/NADH ratio, prompting glycolytic flux at G-3-PD step. Pyruvate also stimulates PK and inhibits AR activities, leading to inhibit the HG-promoted sorbitol pathway. All restore the inhibited anaerobic glycolytic pathway induced by HG. In mitochondria, pyruvate also reactivates the HG-declined PDH by direct inhibition of PDK, increasing PDHa/PDHt ratio and glucose oxidative phosphorylation in the TCA cycle metabolism, concomitantly reducing the blood glucose level. Oral pyruvate competitive inhibition of AR in sorbitol pathway increases NAD(P)+/NAD(P)H ratios. As a result, it restores the suppressed PPP, leading to increase of GSH/GSSG ratios in diabetic kidney. Red color: increase; blue color: inhibition; red/blue color: untested.
Paper: Pyruvate-Enriched Oral Rehydration Solution Improves Glucometabolic Disorders in the Kidneys of Diabetic db/db Mice. Xiao Meng Zhang, et al. J Diabetes Res. 2020;2020:2817972. PMC7533008, F4
Pathway figure: Underlying glucometabolic mechanisms on pyruvate protection against diabetic nephropathy
